MNXR171073: reaction in the MetaNetX namespace

Reaction: N(6)-(ADP-D-ribosyl)-L-lysyl-[protein] (MNXM1091030) + H2O (WATER) = L-lysyl-[protein] (MNXM1091310) + ADP-beta-D-ribose (MNXM1104545)
Not balanced or not checked.
Compounds:
- N(6)-(ADP-D-ribosyl)-L-lysyl-[protein] (MNXM1091030; rheaG:15088)
- H2O (WATER; mnx:WATER), H2O, charge 0, SMILES [H]O[H]
- L-lysyl-[protein] (MNXM1091310; rheaG:9752)
- ADP-beta-D-ribose (MNXM1104545; chebi:191409), C15H23N5O14P2, charge 0, SMILES NC1=C2N=CN([C@@H]3O[C@H](COP(=O)(O)OP(=O)(O)OC[C@H]4O[C@@H](O)[C@H](O)[C@@H]4O)[C@@H](O)[C@H]3O)C2=NC=N1

The same reaction in each source database:
- Rhea 58244: N(6)-(ADP-D-ribosyl)-L-lysyl-[protein] + H2O = ADP-D-ribose + L-lysyl-[protein]
